Organism: Vibrio vulnificus (strain YJ016)

Member: GTP 3',8-cyclase, gene moaA (VV1198), UniProt Q7MM75, EC 4.1.99.22
  GTP + AH2 + S-adenosyl-L-methionine = (8S)-3',8-cyclo-7,8-dihydroguanosine 5'-triphosphate + 5'-deoxyadenosine + L-methionine + A + H(+) [RHEA:49576]
  Cofactors: [4Fe-4S] cluster
  Evidence for the pathway: by sequence model
Member: Cyclic pyranopterin monophosphate synthase, gene moaC (VV1200), UniProt Q7MM73, EC 4.6.1.17
  (8S)-3',8-cyclo-7,8-dihydroguanosine 5'-triphosphate = cyclic pyranopterin phosphate + diphosphate [RHEA:49580]
  Evidence for the pathway: by sequence model

Pathway: molybdopterin biosynthesis (cofactor biosynthesis) in Vibrio vulnificus (strain YJ016).
